Target: LIPA
Organism: Homo sapiens
Identifier: P38571
Protein name: Lysosomal acid lipase/cholesteryl ester hydrolase

Regulation collected from pathway and interaction resources:
- FOXP3 (Forkhead box protein P3) regulates transcription of LIPA [HTRIdb; PMID 20554955]
- NR5A1 (Steroidogenic factor 1) induces transcription of LIPA [ExTRI, NTNU.Curated; PMID 21081692]
- SP1 (Transcription factor Sp1) induces transcription of LIPA [ExTRI, NTNU.Curated; PMID 9799798]
- TFAP2A (Transcription factor AP-2-alpha) induces transcription of LIPA [ExTRI, NTNU.Curated; PMID 9799798]
- Transcription factors without a cited paper, each regulates transcription of LIPA: AR, PPARA, PPARG [HOCOMOCO, RegNetwork, TRED, DoRothEA confidence C]
- hsa-miR-125b targets the mRNA of LIPA [miRTarBase; PMID 22723551]

Intercellular roles and location: intracellular